N/A, Neurodegeneration
Key event 352, AOP-Wiki

Level of organisation: Tissue
Organ: brain
Component: process neurodegeneration (MP:0002229), action increased
Upstream events: Neuroinflammation; Increase, Cell injury/death; Increase, Oxidative Stress; Decrease, elavl3; Decrease, sox10; Decrease, mbp; Apoptosis
Downstream events: Impairment, Learning and memory; Neuroinflammation; Decreased, Neuronal network function in adult brain; Encephalitis; Overactivation, NMDARs; impaired, Learning and memory; Increase, seizure
Taxa (evidence): human (high), mouse (high), zebrafish (moderate)
Life stages: During brain development, adulthood and aging (high)
Sex: Mixed (high)

Part of:
- Chronic binding of antagonist to N-methyl-D-aspartate receptors (NMDARs) during brain development leads to neurodegeneration with impairment in learning and memory in aging (AOP 12, as adverse outcome)
- Binding of agonists to ionotropic glutamate receptors in adult brain causes excitotoxicity that mediates neuronal cell death, contributing to learning and memory impairment. (AOP 48, as key event)
- Acetylcholinesterase Inhibition Leading to Neurodegeneration (AOP 281, as adverse outcome)
- Binding of Sars-CoV-2 spike protein to ACE 2 receptors expressed on brain cells (neuronal and non-neuronal) leads to neuroinflammation resulting in encephalitis (AOP 374, as key event)
- Inhibition of AChE and activation of CYP2E1 leading to sensory axonal peripheral neuropathy and mortality (AOP 450, as key event)
- Neuron defect induced early behavioral change (AOP 471, as key event)
- Activation of MEK-ERK1/2 leads to deficits in learning and cognition via ROS and apoptosis (AOP 500, as key event)

How it works:
The term neurodegeneration is a combination of two words - "neuro," referring to nerve cells and "degeneration," referring to progressive damage. The term "neurodegeneration" can be applied to several conditions that result in the loss of nerve structure and function, and neuronal loss by necrosis and/or apoptosis
Neurodegeneration is a key aspect of a large number of diseases that come under the umbrella of “neurodegenerative diseases" including Huntington's, Alzheimer’s and Parkinson’s disease. All of these conditions lead to progressive brain damage and neurodegeneration.
Alzheimer's disease is characterised by loss of neurons and synapses in the cerebral cortex and certain subcortical regions, with gross atrophy of the affected regions; symptoms include memory loss.
Parkinson's disease (PD) results from the death of dopaminergic neurons in the midbrain substantia nigra pars compacta; symptoms include bradykinesia, rigidity, and resting tremor.
Several observations suggest correlative links between environmental exposure and neurodegenerative diseases, but only few suggest causative links:
Only an extremely small proportion (less than 5%) of neurodegenerative diseases are caused by genetic mutations (Narayan and Dragounov, 2017). The remainders are thought to be caused by the following:
· A build up of toxic proteins in the brain (Evin et al., 2006)
· A loss of mitochondrial function that leads to the oxidative stress and creation of neurotoxic molecules that trigger cell death (apoptotic, necrotic or autophagy) (Cobley et al., 2018)
· Changes in the levels and activities of neurotrophic factors (Kazim and Iqbal, 2016; Machado et al., 2016; Rodriguez et al., 2014)
· Variations in the activity of neural networks (Greicius and Kimmel, 2012)
Protein aggregation: the correlation between neurodegenerative disease and protein aggregation in the brain has long been recognised, but a causal relationship has not been unequivocally established (Lansbury et al., 2006; Kumar et al., 2016). The dynamic nature of protein aggregation mean that, despite progress in understanding its mechanisms, its relationship to disease is difficult to determine in the laboratory.
Nevertheless, drug candidates that inhibit aggregation are now being tested in the clinic. These have the potential to slow the progression of Alzheimer's disease, Parkinson's disease and related disorders and could, if administered pre-symptomatically, drastically reduce the incidence of these diseases.
Loss of mitochondrial function: many lines of evidence suggest that mitochondria have a central role in neurodegenerative diseases (Lin and Beal, 2006). Mitochondria are critical regulators of cell death, a key feature of neurodegeneration. Dysfunction of mitochondria induces oxidative stress, production of free radicals, calcium overload, and mutations in mitochondrial DNA that contribute to neurodegenerative diseases. In all major examples of these diseases there is strong evidence that mitochondrial dysfunction occurs early and acts causally in disease pathogenesis. Moreover, an impressive number of disease- specific proteins interact with mitochondria. Thus, therapies targeting basic mitochondrial processes, such as energy metabolism or free-radical generation, or specific interactions of disease-related proteins with mitochondria, hold great promise.
Decreased level of neurotrophic factors: decreased levels and activities of neurotrophic factors, such as brain-derived neurotrophic factor (BDNF), have been described in a number of neurodegenerative disorders, including Huntington's disease, Alzheimer disease and Parkinson disease (Zuccato and Cattaneo, 2009). These studies have led to the development of experimental strategies aimed at increasing BDNF levels in the brains of animals that have been genetically altered to mimic the aforementioned human diseases, with a view to ultimately influencing the clinical treatment of these conditions. Therefore BDNF treatment is being considered as a beneficial and feasible therapeutic approach in the clinic.
Variations in the activity of neural networks: Patients with various neurodegenerative disorders show remarkable fluctuations in neurological functions, even during the same day (Palop et al., 2006). These fluctuations cannot be caused by sudden loss or gain of nerve cells. Instead, it is likely that they reflect variations in the activity of neural networks and, perhaps, chronic intoxication by abnormal proteins that the brain is only temporarily able to overcome.
Neurodegeneration in relation to COVID19
SARS-CoV-2 patients present elevated plasma levels of neurofilament light chain protein (NfL), which is a well-known biochemical indicator of neuronal injury (Kanberg et al., 2020). Postmortem brain autopsies demonstrate virus invasion to different brain regions, including the hypothalamus and olfactory bulb, accompanied by neural death and demyelination (Archie and Cucullo 2020; Heneka et al. 2020).
Autopsy results of patients with SARS showed ischemic neuronal damage and demyelination; viral RNA was detected in brain tissue, particularly accumulating in and around the hippocampus (Gu et al. 2005).
Brain magnetic resonance imaging (MRI) investigations in SARS-CoV-2 patients show multifocal hyperintense white matter lesions and cortical signal abnormalities (particularly in the medial temporal lobe) on fluid-attenuated inversion recovery (FLAIR), along with intracerebral hemorrhagic and microhemorrhagic lesions, and leptomeningeal enhancement (Kandemirli et al. 2020; Kremer et al. 2020; Mohammadi et al., 2020).
Moreover, eight COVID-19 patients with signs of encephalopathy had anti–SARS-CoV-2 antibodies in their CSF, and 4 patients had CSF positive for 14-3-3-protein suggesting ongoing neurodegeneration (Alexopoulos et al. 2020).

How it is measured or detected:
The assays for measurements of necrotic or apoptotic cell death are described in the Key Event: Cell injury/Cell death
Recent neuropathological studies have shown that Fluoro-Jade, an anionic fluorescent dye, is a good marker of degenerating neurons. Fluoro-Jade and Fluoro-Jade B were found to stain all degenerating neurons, regardless of specific insult or mechanism of cell death (Schmued et al., 2005). More recently, Fluoro-Jade C was shown to be highly resistant to fading and compatible with virtually all histological processing and staining protocols (Schmued et al., 2005). In addition, Fluoro-Jade C is a good tool for detecting acutely and chronically degenerating neurons (Ehara and Ueda, 2009).

Taxonomic applicability:
The necrotic and apoptotic cell death pathways are quite well conserved throughout taxa (Blackstone and Green, 1999, Aravind et al., 2001). It has been widely suggested that apoptosis is also conserved in metazoans, although despite conservation of Bcl-2 proteins, APAF-1, and caspases there is no biochemical evidence of the existence of the mitochondrial pathway in either C. elegans or Drosophila apoptosis (Baum et al., 2007; Blackstone and Green, 1999).

References:
Aravind, L., Dixit, V. M., and Koonin, E. V. (2001). Apoptotic Molecular Machinery: Vastly Increased Complexity in Vertebrates Revealed by Genome Comparisons. Science 291, 1279-1284.
Baum, J. S., Arama, E., Steller, H., and McCall, K. (2007). The Drosophila caspases Strica and Dronc function redundantly in programmed cell death during oogenesis. Cell Death Differ 14, 1508-1517.
Blackstone, N. W., and Green, D. R. (1999). The evolution of a mechanism of cell suicide. Bioessays 21, 84-88.
Cobley JN, Fiorello ML, Bailey DM (2018) 13 reasons why the brain is susceptible to oxidative stress. Redox Biol 15: 490-503
Ehara A, Ueda S. 2009. Application of Fluoro-Jade C in acute and chronic neurodegeneration models: utilities and staining differences. Acta histochemica et cytochemica 42(6): 171-179.
Evin G, Sernee MF, Masters CL (2006) Inhibition of gamma-secretase as a therapeutic intervention for Alzheimer's disease: prospects, limitations and strategies. CNS Drugs 20: 351-72
Greicius MD, Kimmel DL (2012) Neuroimaging insights into network-based neurodegeneration. Curr Opin Neurol 25: 727-34
Kazim SF, Iqbal K (2016) Neurotrophic factor small-molecule mimetics mediated neuroregeneration and synaptic repair: emerging therapeutic modality for Alzheimer's disease. Mol Neurodegener 11: 50
Kumar V, Sami N, Kashav T, Islam A, Ahmad F, Hassan MI (2016) Protein aggregation and neurodegenerative diseases: From theory to therapy. Eur J Med Chem 124: 1105-1120
Lansbury1 PT & Lashuel HA (2006) A century-old debate on protein aggregation and neurodegeneration enters the clinic. Nature 443, 774-779.
Lin1 MT & Beal MF (2006) Mitochondrial dysfunction and oxidative stress in neurodegenerative diseases. Nature 443, 787-795
Machado V, Zoller T, Attaai A, Spittau B (2016) Microglia-Mediated Neuroinflammation and Neurotrophic Factor-Induced Protection in the MPTP Mouse Model of Parkinson's Disease-Lessons from Transgenic Mice. Int J Mol Sci 17
Narayan P, Dragunow M (2017) Alzheimer's Disease and Histone Code Alterations. Adv Exp Med Biol 978: 321-336
Palop JJ, Chin1 J & Mucke L, Review Article A network dysfunction perspective on neurodegenerative diseases. 2006, Nature 443, 768-773
Rodrigues TM, Jeronimo-Santos A, Outeiro TF, Sebastiao AM, Diogenes MJ (2014) Challenges and promises in the development of neurotrophic factor-based therapies for Parkinson's disease. Drugs Aging 31: 239-61
Schmued LC, Stowers CC, Scallet AC, Xu L. 2005. Fluoro-Jade C results in ultra high resolution and contrast labeling of degenerating neurons. Brain Res 1035(1): 24-31.
Zuccato C & Cattaneo E, Brain-derived neurotrophic factor in neurodegenerative diseases.2009, Nature Reviews Neurology 5, 311-3
COVID19-related references relevant to KE Neurodegeneration:
Alexopoulos et al. Anti-SARS-CoV-2 antibodies in the CSF, blood-brain barrier dysfunction, and neurological outcome: Studies in 8 stuporous and comatose patients. Neurol Neuroimmunol Neuroinflamm. 2020 Sep 25;7(6):e893.
Archie SR, Cucullo L. Cerebrovascular and neurological dysfunction under the threat of COVID-19: is there a comorbid role for smoking and vaping? Int J Mol Sci. 2020 21(11):3916 12.
Gu J et al. Multiple organ infection and the pathogenesis of SARS. J Exp Med. 2005;202:415–424.
Heneka MT, et al. Immediate and long-term consequences of COVID-19 infections for the development of neurological disease. Alzheimers Res Ther. 2020 12(1):1–3.
Kandemirli SG, et al. Brain MRI findings in patients in the intensive care unit with COVID-19 infection. Radiology. 2020 Oct;297(1):E232-E235.
Kanberg N, et al. Neurochemical evidence of astrocytic and neuronal injury commonly found in COVID-19. Neurology. 2020 Sep 22;95(12):e1754-e1759.
Kremer S, et al. Brain MRI findings in severe COVID-19: a retrospective observational study. Radiology. 2020 Nov;297(2):E242-E251.
Mohammadi S. et al. Understanding the Immunologic Characteristics of Neurologic Manifestations of SARS-CoV-2 and Potential Immunological Mechanisms. Mol Neurobiol. 2020 Dec;57(12):5263-5275.